FGF16
Organism: Homo sapiens
Identifier: O43320
Protein name: Fibroblast growth factor 16

Regulation collected from pathway and interaction resources:
Signalling regulators without a cited paper, each inhibits FGF16: MAPK1, MAPK3, SRC [Wang]
PITX2 (Pituitary homeobox 2) induces transcription of FGF16 [ExTRI, TRRUST, DoRothEA confidence D; PMID 24253043]

Intercellular roles and location: extracellular, intracellular, ligand, secreted